Drug: Morniflumate (USAN)
KEGG drug D05078

## Properties
- Formula: C19H20F3N3O3
- Exact mass: 395.1457
- Mol weight: 395.37

## Efficacy
- Anti-inflammatory

## Classification
- Anatomical Therapeutic Chemical (ATC) classification > M MUSCULO-SKELETAL SYSTEM > M01 ANTIINFLAMMATORY AND ANTIRHEUMATIC PRODUCTS > M01A ANTIINFLAMMATORY AND ANTIRHEUMATIC PRODUCTS, NON-STEROIDS > M01AX Other antiinflammatory and antirheumatic agents, non-steroids > M01AX22 Morniflumate

## Comment
- Anilinonicotinic acid derivative
- ATC code: M01AX22

## Cross-references
- CAS: 65847-85-0
- PubChem: 47206805
- LigandBox: D05078
- NIKKAJI: J20.366A
